# secG to ssrA operon

Organism: Bacillus subtilis 168
Source: SubtiWiki

Genes in order:
1. secG (BSU_33630): preprotein translocase subunit
2. yvaK (BSU_33620): unknown
3. rnr (BSU_33610): exoribonuclease RNase R (EC 3.1.-.-)
4. smpB (BSU_33600): tmRNA-binding protein
5. ssrA (BSU_misc_RNA_55): tmRNA

Sigma factor: sigB
